Pathway figure: Response of Anthocyanin Accumulation in Pepper (Capsicum annuum) Fruit to Light Days
Paper: Response of Anthocyanin Accumulation in Pepper (Capsicum annuum) Fruit to Light Days. Yan Zhou, et al. Int J Mol Sci. 2022 Aug;23(15):8357. PMC9369206, F7
Possible Homo sapiens genes, matched automatically to the figure's text: PTPRF, LYST, PAM, LRIT1, SHCBP1

Caption: Expression patterns of DEGs in flavonoid synthesis pathways of different light treatment samples. The heatmap shows the expression patterns of differentially expressed structural genes related to the flavonoid pathway in pepper peels at different stages (upper left). Each row represents a unigene, and the expression change in the unigenes is based on the FPKM (the number of kilobase fragments of exon per million reads). The closer to blue, the lower the expression, and the closer to red, the higher the expression.
